A KEGG ortholog group

Diseases
Autosomal recessive spinocerebellar ataxias (H01891)

Functional classification
KEGG Orthology (KO) > Brite Hierarchies > Protein families: metabolism > Peptidases and inhibitors
Peptidases and inhibitors > Metallo peptidases > Family M16: pitrilysin family

This ortholog is presequence protease.
KEGG ortholog K06972
Symbol: PITRM1, PreP, CYM1
EC: 3.4.24.-

Genes in model organisms
Homo sapiens (human): PITRM1
Mus musculus (house mouse): Pitrm1
Drosophila melanogaster (fruit fly): CG3107
Saccharomyces cerevisiae (budding yeast): CYM1
Arabidopsis thaliana (thale cress): PREP2, PREP1
Rattus norvegicus (rat): Pitrm1
Danio rerio (zebrafish): pitrm1
Schizosaccharomyces pombe (fission yeast): cym1
Oryza sativa japonica (Japanese rice): 4330808

Cross-references
COG: COG1026

References
Falkevall A et al. Degradation of the amyloid beta-protein by the novel mitochondrial peptidasome, PreP. J Biol Chem 281:29096-104 (2006) PMID:16849325
Kambacheld M et al. Role of the novel metallopeptidase Mop112 and saccharolysin for the complete degradation of proteins residing in different subcompartments of mitochondria. J Biol Chem 280:20132-9 (2005) PMID:15772085
